EC 1.6.2.5: NADPH-cytochrome-c2 reductase (BRENDA)
Synonyms: cytochrome c2 reductase (reduced nicotinamide adenine dinucleotide phosphate, NADPH), NADPH-cytochrome f reductase, reductase, cytochrome c2 (reduced nicotinamide adenine dinucleotide phosphate)

Sabo, D.J.; Orlando, J.A. Isolation, purification, and some properties of reduced nicotinamide adenine dinucleotide phosphate-cytochrome C2 reductase from Rhodopseudomonas spheroides (1968), J. Biol. Chem., 243, 3742-3749.
Organisms: Cereibacter sphaeroides, Rhodopseudomonas palustris
Natural substrates and products: 2 ferricytochrome c2 + NADPH -> 2 ferrocytochrome c2 + NADP+ + H+ [Rhodopseudomonas palustris]; 2 ferricytochrome c2 + NADPH -> 2 ferrocytochrome c2 + NADP+ + H+ (native cytochrome is the natural physiological electron acceptor) [Cereibacter sphaeroides]
Substrates and products: 2 ferricytochrome c2 + NADPH -> 2 ferrocytochrome c2 + NADP+ + H+ (contains additional NADP+ diaphorase activity) [Cereibacter sphaeroides, Rhodopseudomonas palustris]; 2,6-dichloroindophenol + NADPH -> ? + NADP+ [Cereibacter sphaeroides]; Fe(CN)6 3- + NADPH -> Fe(CN)6 4- + NADP+ [Cereibacter sphaeroides]; horse heart cytochrome c + NADPH -> ? + NADP+ [Cereibacter sphaeroides]; mammalian cytochrome c + NADPH -> ? + NADP+ [Cereibacter sphaeroides]; cytochrome c-553 is ineffective as an electron acceptor [Cereibacter sphaeroides]; NADPH + H+ + ferricytochrome c2 <=> NADP+ + ferrocytochrome c2 [Cereibacter sphaeroides]; Rhodospirillum rubrum cytochrome c2 + NADPH -> ? + NADP+ [Cereibacter sphaeroides]
Cofactors: FAD (nonmetalloflavoprotein with FAD as prosthetic group) [Cereibacter sphaeroides]
Inhibitors (-): iodoacetate [Cereibacter sphaeroides]; N-ethylmaleimide [Cereibacter sphaeroides]; NADH (competitive inhibitor) [Cereibacter sphaeroides]; p-chloromercuribenzoate [Cereibacter sphaeroides]; thyroxine [Cereibacter sphaeroides]
Ki: 0.055 mM for NADH [Cereibacter sphaeroides]
KM: 0.0125 mM for 2,6-dichloroindophenol [Cereibacter sphaeroides]; 0.037 mM for ferricytochrome c2 [Cereibacter sphaeroides]; 0.125 mM for ferricytochrome c2 [Cereibacter sphaeroides]
Specific activity: 164 µmol/min/mg [Cereibacter sphaeroides]
Molecular weight: 43000 Da (gel filtration) [Cereibacter sphaeroides]
pH optimum: 7.5 [Cereibacter sphaeroides]
pH range: 5.6-8 [Cereibacter sphaeroides]
Stability: activity is lost overnight if the enzyme is diluted [Cereibacter sphaeroides]
Storage: -15°C, can be stored as lyophilized powder for at least 3 months [Cereibacter sphaeroides]; 4°C, 0.4 M Tris-HCl, pH 8.0 purified concentrated enzyme is stable for approximately 2 weeks, gradual loss in activity can be restored by addition of glutathione to a final concentration of 0.0001 M, partially purified enzyme is stable for approximately 1 month [Cereibacter sphaeroides]
Names used: NADPH-cytochrome f reductase [Cereibacter sphaeroides]

Feuers, R.J.; Delongchamp, R.R.; Casciano, D.A.; Burkhart, J.G.; Mohrenweiser, H.W. Assay for mouse tissue enzymes: levels of activity and statistical variation for 29 enzymes of liver or brain (1979), Anal. Biochem., 101, 123-130.
Organisms: Mus musculus
Protein: mouse, strain C57BL76J
Natural substrates and products: 2 ferricytochrome c2 + NADPH -> 2 ferrocytochrome c2 + NADP+ + H+
Source tissue: liver

Norrheim, L.; Sorensen, H.; Gautvik, K.; Bremer, J.; Spydevold O. Synergistic actions of tetradecylthioacetic acid (TTA) and dexamethasone on induction of the peroxisomal beta-oxidation and on growth inhibition of Morris hepatoma cells. Both effects are counteracted by insulin (1990), Biochim. Biophys. Acta, 1051, 319-323.
Organisms: Homo sapiens, Rattus norvegicus, Rattus norvegicus Wistar
Protein: human, Morris hepatoma 7800 C1 cells [Homo sapiens]; Wistar strain [Rattus norvegicus, Rattus norvegicus Wistar]
Natural substrates and products: 2 ferricytochrome c2 + NADPH -> 2 ferrocytochrome c2 + NADP+ + H+ [Homo sapiens, Rattus norvegicus, Rattus norvegicus Wistar]
Source tissue: hepatocyte [Rattus norvegicus]; liver (hepatoma cell line Morris 7800 C1) [Homo sapiens]